Curated chemical-gene interactions, Comparative Toxicogenomics Database
Organism: Cricetulus griseus

The compound results in decreased activity of protein:
- CAT (PMID 30333948)

Interactions in context:
- Plant Extracts inhibits the reaction [the compound results in decreased activity of CAT protein] (PMID 30333948)

Effects on cell and tissue processes:
- Plant Extracts inhibits the reaction [the compound results in increased apoptotic process], in CHO Cells (PMID 30333948)
- the compound results in increased apoptotic process, in CHO Cells (PMID 30333948)
- Plant Extracts inhibits the reaction [the compound results in increased cellular response to DNA damage stimulus], in CHO Cells (PMID 30333948)
- the compound results in increased cellular response to DNA damage stimulus, in CHO Cells (PMID 30333948)
- Plant Extracts inhibits the reaction [the compound results in increased reactive oxygen species biosynthetic process], in CHO Cells, Intracellular Space (PMID 30333948)
- the compound results in increased reactive oxygen species biosynthetic process, in CHO Cells, Intracellular Space (PMID 30333948)
- Plant Extracts inhibits the reaction [the compound affects regulation of mitochondrial membrane potential], in CHO Cells (PMID 30333948)
- the compound affects regulation of mitochondrial membrane potential, in CHO Cells (PMID 30333948)
- Plant Extracts inhibits the reaction [the compound results in decreased superoxide dismutase activity], in CHO Cells (PMID 30333948)
- the compound results in decreased superoxide dismutase activity, in CHO Cells (PMID 30333948)

Compound: sodium arsenate (MeSH C009277)
